Regulon: PurR regulon
Organism: Citrobacter koseri ATCC BAA-895
Source: RegPrecise 3
Regulator type: Transcription factor
Regulation mode: repressor
Size: 38 genes in 27 operons
Method: comparative genomics reconstruction; positions are relative to the first gene's start codon
Biological process: Purine metabolism
Effector: Hypoxanthine; Guanine
Regulator family: LacI
Regulator locus tag: CKO_01672
Regulog: PurR - Enterobacteriales

Regulated operons:
- tsx. Sites: ACGCAAACGTGAACGC at -168 (score 4.6); ACGCAATCGATTACGT at -156 (score 5.6). Genes: tsx (CKO_02750): nucleoside-specific channel-forming protein.
- cvpA-purF-ubiX. Site: ACGCAAACGTTTTCTT at -72 (score 5.9). Genes: cvpA (CKO_00473): membrane protein required for colicin V production; purF (CKO_00474): amidophosphoribosyltransferase; ubiX (CKO_00475): 3-octaprenyl-4-hydroxybenzoate decarboxylase.
- xanP. Sites: ATGCAATCGTTTGCTT at -53 (score 5.1); GCGCAACCGGTTGCGC at 45 (score 4.9). Genes: xanP (CKO_05111): xanthine/uracil permease, NCS2 family.
- yjcD. Sites: ACGATAACGTTTGCGC at -263 (score 4.1); AGTTAAACGTTTGCTT at -121 (score 3.9). Genes: yjcD (CKO_03825): putative xanthine/uracil permease.
- purH-purD. Site: GCGCAAACGTTTTCGT at -123 (score 5.8). Genes: purH (CKO_02983): phosphoribosylaminoimidazolecarboxamide formyltransferase / IMP cyclohydrolase; purD (CKO_02984): phosphoribosylamine--glycine ligase.
- purE-purK. Site: ACGCAACCGTTTTCCT at -87 (score 5.5). Genes: purE (CKO_02635): phosphoribosylaminoimidazole carboxylase catalytic subunit; purK (CKO_02636): phosphoribosylaminoimidazole carboxylase ATPase subunit.
- purA. Site: AAGCAAACGGTGATTT at -22 (score 4.8). Genes: purA (CKO_03657): adenylosuccinate synthetase.
- purM. Site: TCGCAAACGTTTGCTT at -299 (score 5.1). Genes: purM (CKO_00291): phosphoribosylformylglycinamidine cyclo-ligase.
- purR. Sites: AGGCAAACGTTTACTT at -60 (score 5.6); GAGCAAACGTTTCCAC at 28 (score 4.4). Genes: purR (CKO_01672): purine nucleotide synthesis repressor.
- ydiJ-ydiI. Site: ACGCAAACGATTAAAT at -49 (score 4.7). Genes: ydiJ (CKO_01722): predicted FAD-linked oxidoreductase; ydiI (CKO_01721): thioesterase superfamily protein.
- serA. Sites: ACGCAAACGTTCATAT at -105 (score 4.5); CCGCAATAGTTTTTTT at -87 (score 4.3). Genes: serA (CKO_04278): D-3-phosphoglycerate dehydrogenase.
- purT. Site: ACGCAAACGTTTTCGT at -52 (score 6). Genes: purT (CKO_01117): phosphoribosylglycinamide formyltransferase 2.
- purL. Site: ACGCAAACGGTTTCGT at 29 (score 5.9). Genes: purL (CKO_00226): phosphoribosylformylglycinamidine synthase.
- guaB-guaA. Site: ATGCAATCGGTTTCGC at -69 (score 5.3). Genes: guaB (CKO_00279): inosine-5'-monophosphate dehydrogenase; guaA (CKO_00280): GMP synthase.
- pyrD. Site: AGGAAAACGATTGCTA at -101 (score 4). Genes: pyrD (CKO_02123): dihydroorotate dehydrogenase.
- purC. Site: ACGCAAACGTGTGCGT at -145 (score 5). Genes: purC (CKO_00311): phosphoribosylaminoimidazole-succinocarboxamidesynthase.
- yhhQ. Site: AAGTTAACGATTGCGT at -109 (score 3.8). Genes: yhhQ (CKO_04901): conserved inner membrane protein.
- carA-carB. Site: ACGCAAGCGTTTTCCA at -209 (score 5.1). Genes: carA (CKO_03351): carbamoyl-phosphate synthase small subunit; carB (CKO_03350): carbamoyl-phosphate synthase large subunit.
- prs. Site: AAGAAAACGTTTTCGC at -340 (score 5). Genes: prs (CKO_01271): ribose-phosphate pyrophosphokinase.
- glnB. Site: ATGCAAACGATTTCAA at -99 (score 4.7). Genes: glnB (CKO_00234): nitrogen regulatory protein P-II.
- pyrC. Site: ACGAAAACGTTTCCGC at -66 (score 4.6). Genes: pyrC (CKO_02001): dihydroorotase.
- glyA. Site: AGGTAATCGTTTGCGT at -126 (score 4.5). Genes: glyA (CKO_00237): serine/glycine hydroxymethyltransferase.
- folD-ybcJ. Site: ACGCAAACGATAACTG at -89 (score 4.6). Genes: folD (CKO_02629): 5,10-methylene-tetrahydrofolate dehydrogenase; ybcJ (CKO_02630): hypothetical protein.
- CKO_00059. Sites: AGTTTAACGTTTTCGT at -148 (score 3.7); ACGCAATCGTTGCCGT at -116 (score 4.9). Genes: CKO_00059: hypothetical protein.
- purB. Site: ACGCAAACGGTTTCCT at 184 (score 5.5). Genes: purB (CKO_01840): adenylosuccinate lyase.
- speA-CKO_04315-speB. Site: AAACAAGAGTTTTCTC at -271 (score 4). Genes: speA (CKO_04316): Biosynthetic arginine decarboxylase (EC 4.1.1.19); CKO_04315: Hypothetical protein; speB (CKO_04314): Agmatinase (EC 3.5.3.11).
- gcvT-gcvH. Site: AAGAGAACGTTTGCGT at -106 (score 4). Genes: gcvT (CKO_04269): Glycine cleavage system, aminomethyltransferase (EC 2.1.2.10); gcvH (CKO_04268): Glycine cleavage system, aminomethyl moiety carrier protein.
